NADH-ubiquinone oxidoreductase chain 2 (gene ND2, UniProt B1P044, BMDBP00310)

Organism: Bos taurus
Type: enzyme
General function: Energy production and conversion
Specific function: Core subunit of the mitochondrial membrane respiratory chain NADH dehydrogenase (Complex I) that is believed to belong to the minimal assembly required for catalysis. Complex I functions in the transfer of electrons from NADH to the respiratory chain. The immediate electron acceptor for the enzyme is believed to be ubiquinone.

Associated metabolites:
NAD; Ubiquinol; QH2; NADH; Ubiquinone; Ubiquinol-6